# Aumolertinib
KEGG drug group DG03209

Class
  Antineoplastic
  DG01918  Tyrosine kinase inhibitor
  DG01917  Receptor tyrosine kinase inhibitor
  DG03162  EGFR inhibitor

Members
  D12258  Aumolertinib (USAN/INN)
  D12259  Aumolertinib mesylate (USAN)

Comment
  ATC code: L01EB11
